Phospholipid metabolism in Synechococcus sp. (strain CC9605)

Class: Lipid metabolism

Member: Glycerol-3-phosphate acyltransferase, gene plsY (Syncc9605_2099), UniProt Q3AHU3, EC 2.3.1.275
  an acyl phosphate + sn-glycerol 3-phosphate = a 1-acyl-sn-glycero-3-phosphate + phosphate [RHEA:34075]
  Location: Cell inner membrane; Multi-pass membrane protein
  Evidence for the pathway: by sequence model
